Pathway figure: The fate of chemoresistance in triple negative breast cancer (TNBC).
Paper: The fate of chemoresistance in triple negative breast cancer (TNBC). Elma A. O’Reilly, et al. BBA Clin. 2015 Jun;3:257-275. PMC4661576, F1
Automatic matches of the figure's words to Homo sapiens gene names (unchecked): ABCG2, BAX, MLH1, MSH2

Caption: Mechanisms of Chemoresistance in TNBC.(A) ABC transporters efflux chemotherapeutics out of cancer cells (B) Overexpression of β-tubulin III subunit induces paclitaxel resistance (C) Mutations in DNA repair enzymes and enzymes altering drug sensitivity (D) Alterations in genes involved in apoptosis prevent chemotherapy-induced apoptosis (E) ALDH1 and glutathione (GSH)/Glutathione-S-transferase (GST) mediate chemotherapeutic inactivation/detoxification (F) Role of NF-ϰB signaling pathway in chemoresistance.
